Glycosylphosphatidylinositol-anchor biosynthesis in Schizosaccharomyces pombe (strain 972 / ATCC 24843) (Fission yeast)

Class: Glycolipid biosynthesis

Member: GPI mannosyltransferase 2 subunit C167.09, gene SPAC167.09, UniProt C6Y4B3
  Location: Endoplasmic reticulum membrane; Single-pass membrane protein
  Function: Essential component of the GPI mannosyltransferase 2 complex. Responsible for the transfer of the second mannose to the glycosylphosphatidylinositol during GPI precursor assembly (By similarity).
Member: GPI transamidase component GAB1 homolog, gene SPAC1952.01, UniProt O13883
  Location: Endoplasmic reticulum membrane; Multi-pass membrane protein
  Function: Component of the GPI transamidase complex. May be involved in the recognition of either the GPI attachment signal or the lipid portion of GPI (By similarity).
Member: PIGF/3-ketodihydrosphingosine reductase fusion protein, gene SPCC1450.15, UniProt Q9Y7P2, EC 1.1.1.102
  3-oxosphinganine + NADPH + H(+) => sphinganine + NADP(+) [RHEA:22640]
  Location: Endoplasmic reticulum membrane; Multi-pass membrane protein
  Evidence for the pathway: curator inference
Member: GPI transamidase component gaa1, gene gaa1, UniProt Q9US48
  Location: Endoplasmic reticulum membrane; Multi-pass membrane protein
  Function: Component of the GPI transamidase complex. Required for a terminal step of GPI anchor attachment onto proteins (By similarity).
Member: N-acetylglucosaminyl-phosphatidylinositol biosynthetic protein gpi1, gene gpi1, UniProt O14357
  Location: Membrane; Multi-pass membrane protein
  Function: Necessary for the synthesis of N-acetylglucosaminyl-phosphatidylinositol, the very early intermediate in GPI-anchor biosynthesis.
Member: GPI mannosyltransferase 3, gene gpi10, UniProt Q9USN0, EC 2.4.1.-
  Location: Endoplasmic reticulum membrane; Multi-pass membrane protein
  Function: Mannosyltransferase involved in glycosylphosphatidylinositol-anchor biosynthesis. Transfers the third mannose to Man2-GlcN-acyl-PI during GPI precursor assembly (By similarity).
Member: Probable N-acetylglucosaminyl-phosphatidylinositol de-N-acetylase, gene gpi12, UniProt Q9HDW9, EC 3.5.1.89
  a 6-(N-acetyl-alpha-D-glucosaminyl)-1-(1,2-diacyl-sn-glycero-3-phospho)-1D-myo-inositol + H2O = a 6-(alpha-D-glucosaminyl)-1-(1,2-diacyl-sn-glycero-3-phospho)-1D-myo-inositol + acetate [RHEA:11660]
  Location: Endoplasmic reticulum membrane; Single-pass membrane protein
Member: GPI ethanolamine phosphate transferase 3, gene gpi13, UniProt O13663, EC 2.-.-.-
  Location: Endoplasmic reticulum membrane; Multi-pass membrane protein
  Function: Involved in glycosylphosphatidylinositol-anchor biosynthesis. Transfers ethanolamine phosphate to the GPI third mannose which links the GPI-anchor to the C-terminus of the proteins by an amide bond. Involved in cell wall biosynthesis (By similarity).
Member: GPI mannosyltransferase 1, gene gpi14, UniProt Q9P6R5, EC 2.4.1.-
  Location: Endoplasmic reticulum membrane; Multi-pass membrane protein
  Function: Mannosyltransferase involved in glycosylphosphatidylinositol-anchor biosynthesis. Transfers the first alpha-1,4-mannose to GlcN-acyl-PI during GPI precursor assembly. Required for cell wall integrity (By similarity).
Member: Phosphatidylinositol N-acetylglucosaminyltransferase subunit gpi15, gene gpi15, UniProt Q9Y7L7, EC 2.4.1.198
  a 1,2-diacyl-sn-glycero-3-phospho-(1D-myo-inositol) + UDP-N-acetyl-alpha-D-glucosamine = a 6-(N-acetyl-alpha-D-glucosaminyl)-1-(1,2-diacyl-sn-glycero-3-phospho)-1D-myo-inositol + UDP + H(+) [RHEA:14789]
  Location: Endoplasmic reticulum membrane; Multi-pass membrane protein
Member: GPI transamidase component PIG-T homolog, gene gpi16, UniProt O94380
  Location: Endoplasmic reticulum membrane; Single-pass type I membrane protein
  Function: Component of the GPI transamidase complex. Involved in transfer of GPI to proteins (By similarity).
Member: GPI transamidase component PIG-S homolog, gene gpi17, UniProt Q10351
  Location: Endoplasmic reticulum membrane; Multi-pass membrane protein
  Function: Component of the GPI transamidase complex. Involved in transfer of GPI to proteins (By similarity).
Member: GPI mannosyltransferase 2, gene gpi18, UniProt Q09712, EC 2.4.1.-
  Location: Endoplasmic reticulum membrane; Multi-pass membrane protein
  Function: Mannosyltransferase involved in glycosylphosphatidylinositol-anchor biosynthesis. Responsible for the transfer of the second mannose to the glycosylphosphatidylinositol during GPI precursor assembly (By similarity).
Member: Phosphatidylinositol N-acetylglucosaminyltransferase GPI2 subunit, gene gpi2, UniProt O59802, EC 2.4.1.198
  a 1,2-diacyl-sn-glycero-3-phospho-(1D-myo-inositol) + UDP-N-acetyl-alpha-D-glucosamine = a 6-(N-acetyl-alpha-D-glucosaminyl)-1-(1,2-diacyl-sn-glycero-3-phospho)-1D-myo-inositol + UDP + H(+) [RHEA:14789]
  Location: Endoplasmic reticulum membrane; Multi-pass membrane protein
Member: Phosphatidylinositol N-acetylglucosaminyltransferase gpi3 subunit, gene gpi3, UniProt P87172, EC 2.4.1.198
  a 1,2-diacyl-sn-glycero-3-phospho-(1D-myo-inositol) + UDP-N-acetyl-alpha-D-glucosamine = a 6-(N-acetyl-alpha-D-glucosaminyl)-1-(1,2-diacyl-sn-glycero-3-phospho)-1D-myo-inositol + UDP + H(+) [RHEA:14789]
Member: GPI-anchor transamidase, gene gpi8, UniProt Q9USP5, EC 3.-.-.-
  Location: Endoplasmic reticulum membrane; Single-pass type I membrane protein
  Function: Mediates GPI anchoring in the endoplasmic reticulum, by replacing a protein's C-terminal GPI attachment signal peptide with a pre-assembled GPI. During this transamidation reaction, the GPI transamidase forms a carbonyl intermediate with the substrate protein (By similarity).
Member: GPI-anchored wall transfer protein 1, gene gwt1, UniProt Q9UTL4, EC 2.3.-.-
  Location: Endoplasmic reticulum membrane; Multi-pass membrane protein
  Function: Probable acetyltransferase, which acetylates the inositol ring of phosphatidylinositol during biosynthesis of GPI-anchor (By similarity). Has a role in meiosis.
Member: GPI ethanolamine phosphate transferase 1, gene its8, UniProt Q8WZK2, EC 2.-.-.-
  Location: Endoplasmic reticulum membrane; Multi-pass membrane protein
  Function: Ethanolamine phosphate transferase involved in glycosylphosphatidylinositol-anchor biosynthesis. Transfers ethanolamine phosphate to the first alpha-1,4-linked mannose of the glycosylphosphatidylinositol precursor of GPI-anchor.
Member: GPI ethanolamine phosphate transferase 2, gene las21, UniProt Q09782, EC 2.-.-.-
  Location: Endoplasmic reticulum membrane; Multi-pass membrane protein
  Function: Ethanolamine phosphate transferase involved in glycosylphosphatidylinositol-anchor biosynthesis. Transfers ethanolamine phosphate to the GPI second mannose (By similarity).
Member: Protein pbn1, gene pbn1, UniProt O94472
  Location: Endoplasmic reticulum membrane; Single-pass type III membrane protein
  Function: Required for proper folding and/or the stability of a subset of proteins in the endoplasmic reticulum. Component of glycosylphosphatidylinositol-mannosyltransferase 1 which transfers the first of the 4 mannoses in the GPI-anchor precursors during GPI-anchor biosynthesis. Probably acts by stabilizing the mannosyltransferase gpi14 (By similarity).
Member: GPI mannosyltransferase 4, gene smp3, UniProt Q09837, EC 2.4.1.-
  Location: Endoplasmic reticulum membrane; Multi-pass membrane protein
  Function: Alpha-1,2-mannosyltransferase involved in glycosylphosphatidylinositol-anchor biosynthesis. Transfers a fourth mannose to trimannosyl-GPIs during GPI precursor assembly. The presence of a fourth mannose in GPI is essential in fungi (By similarity).
